Possible Homo sapiens genes, matched automatically to the figure's text: PRL, PRLR, CCND1

Caption: Working model of this study. Social jetlag (SJL) induces MASLD via SJL-driven flattened serum prolactin (PRL) rhythm, in which SJL rewires the hepatic circadian transcriptome of the PRL signaling pathway. Consequently, suppressed hepatic mitogen-activated protein kinase (MAPK)/cyclin D1 (CCND1) signaling mediated lipogenesis contributes to SJL-induced fatty liver. MASLD metabolic dysfunction-associated steatotic liver disease, RORα retinoic acid receptor-related orphan receptor α
Paper: Social jetlag elicits fatty liver via perturbed circulating prolactin rhythm-mediated circadian remodeling of hepatic lipid metabolism. Peng-Zi Zhang, et al. Mil Med Res. 2025;12(NA). PMC12131380, F7
Pathway figure: Working model of this study
